Organism: Homo sapiens

Complexes listed under this subunit:
[this subunit] x4 [PDB; PDB:3mk6, PDB:2i7p]

Subunit: PANK3